MNXR115112: glucuronylgalactosylproteoglycan 4-beta-N-acetylgalactosaminyltransferase

Reaction: UDP-N-acetyl-alpha-D-galactosamine + 3-O-(beta-D-glucuronosyl-(1->3)-beta-D-galactosyl-(1->3)-beta-D-galactosyl-(1->4)-beta-D-xylosyl)-L-serine residue = UDP + a 3-O-[beta-D-GalNAc-(1->4)-beta-D-GlcA-(1->3)-beta-D-Gal-(1->3)-beta-D-Gal-(1->4)-beta-D-Xyl]-L-seryl-[protein] + H(+)
Mass and charge balanced.
Compounds:
- UDP-N-acetyl-alpha-D-galactosamine (MNXM1100890; chebi:67138), C17H25N3O17P2, charge -2, SMILES CC(=O)N[C@H]1[C@@H](OP(=O)([O-])OP(=O)([O-])OC[C@H]2O[C@@H](N3C=CC(=O)NC3=O)[C@H](O)[C@@H]2O)O[C@H](CO)[C@H](O)[C@@H]1O
- 3-O-(beta-D-glucuronosyl-(1->3)-beta-D-galactosyl-(1->3)-beta-D-galactosyl-(1->4)-beta-D-xylosyl)-L-serine residue (MNXM730348; chebi:132093), C26H40NO22*2, charge -1, SMILES [*]N[C@@H](CO[C@@H]1OC[C@@H](O[C@@H]2O[C@H](CO)[C@H](O)[C@H](O[C@@H]3O[C@H](CO)[C@H](O)[C@H](O[C@@H]4O[C@H](C(=O)[O-])[C@@H](O)[C@H](O)[C@H]4O)[C@H]3O)[C@H]2O)[C@H](O)[C@H]1O)C([*])=O
- UDP (MNXM1102128; chebi:58223), C9H11N2O12P2, charge -3, SMILES O=C1C=CN([C@@H]2O[C@H](COP(=O)([O-])OP(=O)([O-])[O-])[C@@H](O)[C@H]2O)C(=O)N1
- a 3-O-[beta-D-GalNAc-(1->4)-beta-D-GlcA-(1->3)-beta-D-Gal-(1->3)-beta-D-Gal-(1->4)-beta-D-Xyl]-L-seryl-[protein] (MNXM18007; metacycM:GalNAc-GlcA-Gal-Gal-Xyl-Proteins), C34H53N2O27*2, charge -1, SMILES [*]N[C@@H](CO[C@@H]1OC[C@@H](O[C@@H]2O[C@H](CO)[C@H](O)[C@H](O[C@@H]3O[C@H](CO)[C@H](O)[C@H](O[C@@H]4O[C@H](C(=O)[O-])[C@@H](O[C@@H]5O[C@H](CO)[C@H](O)[C@H](O)[C@H]5NC(C)=O)[C@H](O)[C@H]4O)[C@H]3O)[C@H]2O)[C@H](O)[C@H]1O)C([*])=O
- H(+) (MNXM1; mnx:PROTON), H, charge 1, SMILES [H+]
EC numbers: 2.4.1.174 (glucuronylgalactosylproteoglycan 4-beta-N-acetylgalactosaminyltransferase)

The same reaction in each source database:
- MetaCyc 2.4.1.174-RXN: UDP-N-acetyl-alpha-D-galactosamine + a 3-O-[beta-D-GlcA-(1->3)-beta-D-Gal-(1->3)-beta-D-Gal-(1->4)-beta-D-Xyl]-[core protein] => a 3-O-[beta-D-GalNAc-(1->4)-beta-D-GlcA-(1->3)-beta-D-Gal-(1->3)-beta-D-Gal-(1->4)-beta-D-Xyl]-L-seryl-[protein] + H+ + UDP
- ModelSEED rxn21953 (glucuronylgalactosylproteoglycan 4-beta-N-acetylgalactosaminyltransferase; RXN-11567.c): UDP-N-acetyl-D-galactosamine + GlcA-Gal-Gal-Xyl-Proteins = UDP + GalNAc-GlcA-Gal-Gal-Xyl-Proteins
- ModelSEED rxn21954 (glucuronylgalactosylproteoglycan 4-beta-N-acetylgalactosaminyltransferase; RXN-11567.g): UDP-N-acetyl-D-galactosamine + GlcA-Gal-Gal-Xyl-Proteins = UDP + GalNAc-GlcA-Gal-Gal-Xyl-Proteins
